Organisms with evidence: Wollastonia biflora, Arabidopsis thaliana
Source: MetaCyc

Steps:
1. S-adenosyl-L-methionine + L-methionine => S-adenosyl-L-homocysteine + S-methyl-L-methionine (EC 2.1.1.12)
   enzyme: methionine S-methyltransferase [Wedelia biflora], encoded by MMT1 (Q9SWR3)
   enzyme: methionine S-methyltransferase, gene not recorded
   enzyme: methionine S-methyltransferase [Arabidopsis thaliana], encoded by MMT
2. S-methyl-L-methionine + a 2-oxo carboxylate + H+ => 3-dimethylsulfoniopropionaldehyde + CO2 + a proteinogenic amino acid
   no enzyme is linked to this step in the database
3. 3-dimethylsulfoniopropionaldehyde + H2O + NAD+ => dimethylsulfoniopropanoate + NADH + 2 H+ (EC 1.2.1.8)
   enzyme: dimethylsulfoniopropionate dehydrogenase, gene not recorded; inhibited by 3-dimethylsulfoniopropionaldehyde (competitive), 1-propanal (competitive), 4-aminobutanal (competitive)

Genes (2): MMT1, MMT

The pathway described above is: dimethylsulfoniopropanoate biosynthesis I (Wollastonia)

Identifier: PWY-6054
Synonyms: DMSP biosynthesis; dimethylsulfoniopropionate biosynthesis I (Wollastonia)
Pathway class: Dimethylsulfoniopropanoate Biosynthesis
Expected taxonomic range: Viridiplantae
Expected taxonomic range: Viridiplantae
